Brain-Derived Neurotrophic Factor in the Airways
Brain-Derived Neurotrophic Factor in the Airways. Y.S. Prakash, et al. Pharmacol Ther. ;143(1):74-86. PMC3990251, F3

As discussed in the main text, BDNF signaling via TrkB vs. p75NTR is complex but elegant, allowing for a diversity of signaling mechanisms and cellular effects that are cell type- and context-dependent. Activation of the full-length TrkB by mature BDNF classically results in activation of PLCγ with downstream effects on [Ca2+]i via the IP3 pathway that can enhance contractility, the ERK pathway and the PI3K/Akt pathway that can both promote cell proliferation and survival. In addition TrkB can work through the NFκB pathway. In contrast to TrkB-FL, the truncated TrkB-T1 can be both inhibitory (red; by dimerizing with TrkB-FL or chelating BDNF) and activating via RhoA and PKC, leading to cytoskeletal remodeling, gene regulation and other effects. The low-affinity p75NTR, when activated by mature BDNF is typically activating to pathways that TrkB-FL works through, but importantly can be inhibitory via the JNK or Akt pathways. This is particularly the case when p75NTR is activated by pro-BDNF and forms a ternary complex with the adaptor protein sortilin.

Automatic matches of the figure's words to Homo sapiens gene names (unchecked): CREB3L2, AKT1, CREB3, CREB3L4, CREB3L3, CREB5, PRKCH, PIK3CG, CREB1, ATF2, PLCG2, RHOA, AKT2, CREB3L1, PRKD3, REL, PIK3R6, PRKCB, AKT3, PIK3CD, MAPK3, PRKCI, BDNF, PLCG1, PIK3R5, CREM, PRKCZ, NFKB2, MAPK9, PIK3CB, ATF1, PRKCG, MAPK1, PRKCE, MAPK8, PRKCQ, PIK3R3, PIK3R4, RELB, PRKCA, PRKCD, RELA, PIK3CA, MAPK10, NGFR, NFKB1
